# MAPK14
Organism: Homo sapiens
Identifier: Q16539
Protein name: Mitogen-activated protein kinase 14

Regulation collected from pathway and interaction resources:
1. MAP2K6 (Dual specificity mitogen-activated protein kinase kinase 6) activates MAPK14 [ACSN, BEL-Large-Corpus, BioGRID, CancerCellMap, Cui2007, ELM, HINT, HPRD, HPRD-phos, InnateDB, KEGG, KEGG-MEDICUS, Kinexus, Macrophage, NCI-PID, PhosphoPoint, PhosphoSite, Reactome, SIGNOR, SPIKE, SignaLink3, Wang, iPTMnet, phosphoELM; PMID 11274345, 12738796, 18855897, 21614932, 8622669, 8626699, 26538579, 11279118, 12697810, 17255097, 17255949, 23047924, 27889209, 32707033, 37708276, 9808624, 16153436, 16497976, 17016520, 17322306, 18088087, 18452278, 18669648, 18691976, 18767875, 19651622, 19901323, 20068231, 16342939, 7750576, 10781613, 12758252, 15592455, 15659558, 15674326, 15735648, 15735649, 15972258, 16083285, 17081983, 17192257, 10734320, 11304531, 11309380, 11727828, 14970210, 15212693, 16157584, 16282370, 18291705, 18586681, 21402774, 7592586, 7693711, 7914033, 7997261, 9362518, 9528766, 9582275, 9790884, 10480932, 20551513, 8974401, 16189514, 11242034, 18988627, 21071413, 23331499]
2. MAP2K3 (Dual specificity mitogen-activated protein kinase kinase 3) activates MAPK14 [ACSN, BEL-Large-Corpus, Cui2007, HINT, HPRD, HPRD-phos, InnateDB, IntAct, KEGG, KEGG-MEDICUS, Kinexus, Lit-BM-17, Macrophage, NCI-PID, PhosphoPoint, PhosphoSite, Reactome, SIGNOR, SPIKE, SignaLink3, Wang, dbPTM, iPTMnet, phosphoELM; PMID 11274345, 12738796, 18855897, 21614932, 11279118, 17255949, 20213747, 23904011, 28628118, 32707033, 33961781, 9162092, 17322306, 18669648, 18691976, 18767875, 19651622, 20068231, 7750576, 8622669, 12384504, 12589052, 7839144, 9841871, 10781613, 12758252, 15592455, 15659558, 15674326, 15735648, 15735649, 15972258, 16083285, 16153436, 17081983, 17192257, 18088087, 23602568, 26186194, 10734320, 11304531, 11309380, 14970210, 15212693, 16157584, 16407200, 18291705, 18586681, 7592586, 7693711, 7914033, 7997261, 9528766, 9582275, 7535770, 11426938, 16189514, 11242034, 21071413, 23331499, 17389395, 18083107, 19369195, 19534553, 19690332]
3. MAPKAPK2 (MAP kinase-activated protein kinase 2) activates MAPK14 [BioGRID, ELM, HINT, HPRD, InnateDB, IntAct, KEGG, Lit-BM-17, PhosphoPoint, SPIKE, Wang; PMID 17395714, 23047924, 25255283, 10581204, 10922375, 11042204, 17255097, 21675959, 25852190, 26496610, 32649858, 32707033, 33961781, 34686655, 35271311, 7592979, 8846784, 9768359, 21988832, 25241761, 23455922, 23602568, 26186194]
4. RET (Proto-oncogene tyrosine-protein kinase receptor Ret) activates MAPK14 [HPRD, HPRD-phos, PhosphoPoint, PhosphoSite, SIGNOR, iPTMnet, phosphoELM; PMID 16153436, 16497976, 17016520, 18088087, 18452278, 18669648, 18691976, 19651622, 19901323, 20068231, 10781613, 15592455, 15659558, 15674326, 15735649, 15972258, 16083285, 17081983, 7750576, 8622669, 17126298, 17548358, 7535770]
5. MAP3K5 (Mitogen-activated protein kinase kinase kinase 5) activates MAPK14 [ACSN, HPRD, InnateDB, KEGG, PhosphoSite, iPTMnet, phosphoELM; PMID 16648474, 16709866, 10644746, 12101183, 12775720, 15632108, 15817653, 15917303, 17392283, 17438131, 17442957, 20068182, 20570725, 20799279, 21177868, 21835346, 23857585, 27577261, 33685990, 8622669]
6. DUSP1 (Dual specificity protein phosphatase 1) inhibits (majority of sources) or activates MAPK14 [ACSN, CA1, Cui2007, DEPOD, HINT, HPRD, InnateDB, IntAct, KEGG, Kinexus, Lit-BM-17, Macrophage, SIGNOR, SPIKE, SignaLink3, Wang; PMID 11359773, 8626452, 19741200, 9202001, 11278799, 20347885, 27880917, 7535770, 20936779, 25241761, 12758252, 15659558, 18813292, 12356755, 17158101, 20626350, 18723442, 23331499]
7. MAPK14 (Mitogen-activated protein kinase 14) activates MAPK14 [HINT, InnateDB, NetPath, SPIKE, iPTMnet; PMID 11847341, 16945434, 17255097, 18695677, 18817365, 19572644, 19928858, 20804198, 23746475, 27889209, 32649858, 10581204, 12429732, 15304486, 17126905, 15735648]
8. MAPKAPK3 (MAP kinase-activated protein kinase 3) acts on MAPK14 [HINT, HPRD, InnateDB, IntAct, KEGG, Lit-BM-17, PhosphoPoint, SPIKE, Wang; PMID 11157753, 15331440, 25852190, 26496610, 32707033, 33961781, 35271311, 10581204, 8626550, 25241761, 31515488, 23455922, 23602568, 26186194, 16189514]
9. MKNK1 (MAP kinase-interacting serine/threonine-protein kinase 1) acts on MAPK14 [ELM, HINT, HPRD, InnateDB, IntAct, Lit-BM-17, PhosphoPoint, SPIKE; PMID 10655591, 23047924, 10922375, 32707033, 33961781, 9155018, 11157753, 20936779, 23455922, 23602568, 26186194]
10. TAB1 (TGF-beta-activated kinase 1 and MAP3K7-binding protein 1) activates MAPK14 [BioGRID, Cui2007, ELM, HINT, HPRD, InnateDB, IntAct, Lit-BM-17, NetPath, SIGNOR, SPIKE, SignaLink3, Wang; PMID 33204339, 16648477, 11847341, 12429732, 21900206, 25241761, 26391660, 17126905, 16407200, 18988627, 23331499]
11. DUSP9 (Dual specificity protein phosphatase 9) inhibits MAPK14 [DEPOD, HINT, HPRD, IntAct, Lit-BM-17, SIGNOR, Wang; PMID 11988087, 18296638, 9030581, 21908610, 27880917, 32707033, 33961781, 9596579, 23602568, 26186194]
12. MAP2K4 (Dual specificity mitogen-activated protein kinase kinase 4) activates MAPK14 [Cui2007, ELM, HINT, HPRD, InnateDB, KEGG-MEDICUS, NCI-PID, PhosphoSite, SIGNOR, Wang, iPTMnet, phosphoELM; PMID 26538579, 9162092, 9808624, 7716521, 12788955, 7535770, 7693711, 7839144, 7914033, 7997261]
13. RPS6KA4 (Ribosomal protein S6 kinase alpha-4) acts on MAPK14 [ELM, HINT, HPRD, InnateDB, IntAct, KEGG, Lit-BM-17, PhosphoPoint, SPIKE; PMID 11035004, 10922375, 25852190, 33961781, 9792677, 10806207, 11157753, 23602568, 26186194, 17145710]
14. DUSP16 (Dual specificity protein phosphatase 16) inhibits MAPK14 [ACSN, HINT, HPRD, InnateDB, IntAct, Lit-BM-17, SIGNOR, SPIKE, Wang; PMID 11359773, 27880917, 33961781, 11489891, 14586399, 12794087, 20936779, 26186194]
15. MKNK2 (MAP kinase-interacting serine/threonine-protein kinase 2) acts on MAPK14 [HINT, HPRD, IntAct, Lit-BM-17, PhosphoPoint, SPIKE; PMID 10922375, 32707033, 33961781, 12897141, 20936779, 25241761, 23602568, 26186194]
16. DUSP10 (Dual specificity protein phosphatase 10) inhibits MAPK14 [ACSN, CA1, Cui2007, DEPOD, HINT, HPRD, InnateDB, KEGG, Lit-BM-17, SIGNOR, SPIKE, Wang; PMID 11359773, 11790549, 10391943, 10597297, 11157753, 20936779]
17. NOD2 (Nucleotide-binding oligomerization domain-containing protein 2) activates MAPK14 [InnateDB, Macrophage; PMID 19349988, 14560001, 15692051, 17187069, 17947236, 17965022]
18. PTPN7 (Tyrosine-protein phosphatase non-receptor type 7) inhibits MAPK14 [DEPOD, HINT, HPRD, InnateDB, SIGNOR, SPIKE, Wang; PMID 10206983, 19047375, 10415025, 12413699, 10559944, 16189514]
19. ZAP70 (Tyrosine-protein kinase ZAP-70) activates MAPK14 [KEGG, Kinexus, PhosphoPoint, PhosphoSite, SIGNOR, Sparser, TCRcuration, Wang, dbPTM, iPTMnet, phosphoELM; PMID 15735648, 26390817, 32429593, 29440413, 15735649, 23109003]
20. DUSP8 (Dual specificity protein phosphatase 8) activates (majority of sources) or inhibits MAPK14 [DEPOD, NCI-PID, SIGNOR, SignaLink3, Wang; PMID 10915787, 8910287, 23159405, 23331499, 9922370]
21. MAPK1 (Mitogen-activated protein kinase 1) activates MAPK14 [CancerCellMap, HPRD, InnateDB, IntAct, KEGG, Lit-BM-17, NetPath, PhosphoPoint, SPIKE, Wang; PMID 12697810, 17255949, 22521293, 11157753, 21675959]
22. SPAG9 (C-Jun-amino-terminal kinase-interacting protein 4) activates MAPK14 [HPRD, SIGNOR, SPIKE, SignaLink3; PMID 12391307, 17074887, 16189514, 15767678, 23331499]
23. DUSP4 (Dual specificity protein phosphatase 4) inhibits MAPK14 [HINT, HPRD, SIGNOR, SPIKE, Wang; PMID 11387337, 16038800, 16849326, 16189514]
24. GADD45A (Growth arrest and DNA damage-inducible protein GADD45 alpha) inhibits (majority of sources) or activates MAPK14 [HPRD, SIGNOR, SPIKE, TCRcuration; PMID 12748288, 15735649, 20626350, 23109003]
25. MAP3K7 (Mitogen-activated protein kinase kinase kinase 7) activates MAPK14 [CancerCellMap, HPRD, KEGG, Macrophage; PMID 12589052, 15692051, 17947236, 17965022]
26. MAPK3 (Mitogen-activated protein kinase 3) acts on MAPK14 [CancerCellMap, HINT, HPRD, InnateDB, IntAct, Lit-BM-17, NetPath, PhosphoPoint, SPIKE, Wang; PMID 12697810, 11238443, 21675959, 23397142]
27. PPM1D (Protein phosphatase 1D) inhibits MAPK14 [DEPOD, Kinexus, SIGNOR; PMID 11101524, 12758252, 15659558, 19713933]
28. PTPRR (Receptor-type tyrosine-protein phosphatase R) inhibits MAPK14 [DIP, ELM, HINT, IntAct, SIGNOR, Wang; PMID 23932588, 10601328, 33961781, 11711538]
29. RIPK2 (Receptor-interacting serine/threonine-protein kinase 2) activates MAPK14 [ELM, Macrophage; PMID 26538579, 15692051, 17947236, 17965022]
30. TRAF6 (TNF receptor-associated factor 6) activates MAPK14 [HPRD, Macrophage, Wang; PMID 10346818, 15692051, 17947236, 17965022]
31. ARRB1 (Beta-arrestin-1) activates MAPK14 [Cui2007, InnateDB, SignaLink3, Wang; PMID 16709866, 15364949, 23331499]
32. CARD9 (Caspase recruitment domain-containing protein 9) activates MAPK14 [Macrophage; PMID 14560001, 15692051, 17187069]
33. DUSP2 (Dual specificity protein phosphatase 2) activates (majority of sources) or inhibits MAPK14 [DEPOD, HPRD, SIGNOR, SignaLink3, Wang; PMID 8626452, 7535770, 23331499]
34. DUSP7 (Dual specificity protein phosphatase 7) inhibits MAPK14 [HINT, HPRD, SIGNOR, Wang; PMID 33961781, 9788880, 20626350]
35. DYRK1B (Dual specificity tyrosine-phosphorylation-regulated kinase 1B) acts on MAPK14 [HPRD, InnateDB, PhosphoPoint, SPIKE; PMID 10910078, 12384504, 16189514]
36. MAP2K1 (Dual specificity mitogen-activated protein kinase kinase 1) activates MAPK14 [CancerCellMap, HPRD, KEGG-MEDICUS, NCI-PID, NetPath, SPIKE, Wang; PMID 12697810, 15632082, 16157584]
37. MAPKAPK5 (MAP kinase-activated protein kinase 5) acts on MAPK14 [HPRD, InnateDB, KEGG, PhosphoPoint, SPIKE; PMID 9628874, 11157753, 20936779]
38. PKN1 (Serine/threonine-protein kinase N1) activates MAPK14 [SIGNOR, SPIKE; PMID 17251915, 12761180, 17145710]
39. PPP2CA (Serine/threonine-protein phosphatase 2A catalytic subunit alpha isoform) acts on MAPK14 [DEPOD, InnateDB; PMID 12297294, 12548554, 15569672]
40. STK39 (STE20/SPS1-related proline-alanine-rich protein kinase) activates MAPK14 [HPRD, SIGNOR, SignaLink3; PMID 10980603, 14563843, 23331499]
41. DLG1 (MAGUK scaffold protein DLG1) acts on MAPK14 [KEGG, TCRcuration; PMID 17187070, 23109003]
42. DUSP3 (Dual specificity protein phosphatase 3) activates (majority of sources) or inhibits MAPK14 [DEPOD, KEGG, SignaLink3, Wang; PMID 12204117, 23331499]
43. EGFR (Epidermal growth factor receptor) activates MAPK14 [Cui2007, Lit-BM-17, Wang; PMID 23397142, 7535770]
44. GRK2 (G protein-coupled receptor kinase 2) inhibits MAPK14 [Kinexus, PhosphoSite, SIGNOR, Sparser, iPTMnet; PMID 17055984, 32429593]
45. LCK (Tyrosine-protein kinase Lck) activates MAPK14 [Kinexus, PhosphoSite, SIGNOR, Wang, iPTMnet, phosphoELM; PMID 15735648, 24863062]
46. MAPK11 (Mitogen-activated protein kinase 11) activates MAPK14 [Lit-BM-17, Wang; PMID 21900206, 23602568]
47. MAPK8IP2 (C-Jun-amino-terminal kinase-interacting protein 2) activates MAPK14 [SignaLink3; PMID 12024021, 23331499]
48. MINK1 (Misshapen-like kinase 1) activates MAPK14 [CA1, Cui2007, Wang; PMID 8622669, 8626699]
49. PBK (Lymphokine-activated killer T-cell-originated protein kinase) acts on MAPK14 [Kinexus; PMID 12758252, 15659558]
50. PML (Protein PML) inhibits MAPK14 [HPRD, SPIKE, Wang; PMID 15273249, 16189514]
51. PPM1A (Protein phosphatase 1A) inhibits MAPK14 [DEPOD, InnateDB, SIGNOR; PMID 18586681, 9707433]
52. PPP2CB (Serine/threonine-protein phosphatase 2A catalytic subunit beta isoform) acts on MAPK14 [DEPOD; PMID 12297294, 12548554]
53. PTPN5 (Tyrosine-protein phosphatase non-receptor type 5) activates (majority of sources) or inhibits MAPK14 [ELM, SIGNOR, Wang; PMID 23932588, 9857190]
54. SYK (Tyrosine-protein kinase SYK) activates MAPK14 [NCI-PID, Wang; PMID 12038794, 8636072]
55. ATM (Serine-protein kinase ATM) acts on MAPK14 [SPIKE; PMID 17525332]
56. CASP3 (Caspase-3) activates MAPK14 [InnateDB, Wang; PMID 14970175]
57. CDON (Cell adhesion molecule-related/down-regulated by oncogenes) activates MAPK14 [SIGNOR; PMID 18678706]
58. CDON+SPAG9 complex activates MAPK14 [SIGNOR; PMID 17074887]
59. DUSP14 (Dual specificity protein phosphatase 14) inhibits MAPK14 [DEPOD, Wang; PMID 11123293]
60. DUSP22 (Dual specificity protein phosphatase 22) acts on MAPK14 [DEPOD, HPRD; PMID 11346645]
61. DUSP26 (Dual specificity protein phosphatase 26) inhibits MAPK14 [DEPOD, InnateDB, Wang; PMID 16924234]
62. DUSP29 (Dual specificity phosphatase 29) acts on MAPK14 [DEPOD; PMID 21199871]
63. DUSP5 (Dual specificity protein phosphatase 5) inhibits MAPK14 [SIGNOR, Wang; PMID 20626350]
64. DUSP6 (Dual specificity protein phosphatase 6) inhibits MAPK14 [ACSN, Wang; PMID 11359773]
65. EEF2K (Eukaryotic elongation factor 2 kinase) acts on MAPK14 [HPRD, PhosphoPoint; PMID 12171600]
66. FYN (Tyrosine-protein kinase Fyn) activates MAPK14 [Kinexus, PhosphoSite, SIGNOR, Wang, iPTMnet, phosphoELM; PMID 15735648]
67. GSK3B (Glycogen synthase kinase-3 beta) inhibits MAPK14 [SIGNOR; PMID 17726008]
68. MAP3K12 (Mitogen-activated protein kinase kinase kinase 12) activates MAPK14 [NCI-PID, Wang; PMID 8798750]
69. MAP3K6 (Mitogen-activated protein kinase kinase kinase 6) activates MAPK14 [HPRD, PhosphoSite, SIGNOR, iPTMnet, phosphoELM; PMID 8622669]
70. MAP4K3 (Mitogen-activated protein kinase kinase kinase kinase 3) activates MAPK14 [CA1, Cui2007, Wang; PMID 8622669]
71. MAPK8 (Mitogen-activated protein kinase 8) activates MAPK14 [HPRD, KEGG, PhosphoPoint; PMID 15778365]
72. MAPK8IP1 (C-Jun-amino-terminal kinase-interacting protein 1) activates MAPK14 [CA1, Cui2007, Wang; PMID 12024021]
73. NCF1 (Neutrophil cytosol factor 1) activates MAPK14 [HPRD, Wang; PMID 15629715]
74. NOD1 (Nucleotide-binding oligomerization domain-containing protein 1) activates MAPK14 [Macrophage; PMID 16365441]
75. PLA2G4A (Cytosolic phospholipase A2) activates MAPK14 [HPRD, Wang; PMID 9468497]
76. PLCB2 (1-phosphatidylinositol 4,5-bisphosphate phosphodiesterase beta-2) activates MAPK14 [InnateDB, Wang; PMID 12054652]
77. PTPN1 (Tyrosine-protein phosphatase non-receptor type 1) inhibits MAPK14 [SIGNOR; PMID 24590766]
78. SHC1 (SHC-transforming protein 1) activates MAPK14 [HPRD, Wang; PMID 15688026]
79. TLR4 (Toll-like receptor 4) activates MAPK14 [SIGNOR; PMID 28137827]
80. Signalling regulators without a cited paper, each activates MAPK14: ANGPT1, BLK, BMP2, CCM2, CD40, CD40LG, CXCR1, CYBA, CYBB, E2F1, EDN1, EDNRB, EPOR, GDNF, GNAI1, GNAI2, GNAI3, GNAO1, GNAZ, GNB1, GNG2, GZMA, HCK, HGF, IL17A, IL2, IL2RA, IL2RB, IL2RG, IL4, IL4R, JAK1, JAK3, LYN, MAP3K3, NCF2, NCF4, NOX1, NOX3, PAK1, PAK2, PAK3, PGR, PLCB1, PLCB3, RALA, RALB, RIPK1, S1PR2, SHC2, SHC3, SRC, TEK, TGFB1, TNF, TNFSF13B, TRAF2, YES1 [Wang]; CD36, PIK3CA, PRKACA, PTK2B, RAC1 [Cui2007, Wang]; CDC42 [KEGG, Wang]; EPHB2, GNB5, HRAS, NR2C2, NRAS, PRKG1, PTK2, RAPGEF3, SULT2A1 [KEGG]; FGR, GNA11, GNA14, GNA15, GNAQ [Reactome, Wang]; MAP2K2 [KEGG-MEDICUS]; MAP2K7 [KEGG, KEGG-MEDICUS, Wang, iPTMnet]; MAP3K1 [Cui2007, NCI-PID, Wang]
81. Signalling regulators without a cited paper, each inhibits MAPK14: FGF2, FN1 [Wang]
82. MEF2A (Myocyte-specific enhancer factor 2A) induces transcription of MAPK14 [ExTRI, TRRUST, DoRothEA confidence D; PMID 15111488, 18073218, 23137781]
83. AR (Androgen receptor) regulates transcription of MAPK14 [HTRIdb; PMID 20610535]
84. FOXM1 (Forkhead box protein M1) induces transcription of MAPK14 [ExTRI, NTNU.Curated; PMID 20187950]
85. FOXP3 (Forkhead box protein P3) regulates transcription of MAPK14 [HTRIdb; PMID 20554955]
86. hsa-miR-125b targets the mRNA of MAPK14 [miRTarBase, ncRDeathDB; PMID 22854965, 24169356]
87. hsa-miR-200a-3p targets the mRNA of MAPK14 [miRTarBase; PMID 22101765, 35755441]
88. hsa-miR-22-3p targets the mRNA of MAPK14 [miRTarBase, ncRDeathDB; PMID 33986857, 23349832]
89. hsa-miR-24-3p targets the mRNA of MAPK14 [miRTarBase, miRecords; PMID 15131085, 33400013]
90. hsa-miR-124-3p targets the mRNA of MAPK14 [miRTarBase; PMID 23109423]
91. hsa-miR-125a targets the mRNA of MAPK14 [miRTarBase; PMID 28386337]
92. hsa-miR-125b-1-3p targets the mRNA of MAPK14 [ncRDeathDB; PMID 24169356]
93. hsa-miR-125b-2* targets the mRNA of MAPK14 [ncRDeathDB; PMID 24169356]
94. hsa-miR-128a targets the mRNA of MAPK14 [miRTarBase; PMID 23109423]
95. hsa-miR-141-3p targets the mRNA of MAPK14 [miRTarBase; PMID 22101765]
96. hsa-miR-155-5p targets the mRNA of MAPK14 [miRTarBase; PMID 25535908]
97. hsa-miR-22-5p targets the mRNA of MAPK14 [ncRDeathDB; PMID 23349832]
98. Small molecules without a cited paper, each acts on MAPK14: 123631, 216239, 3062316, 3081361, 31703 [CancerDrugsDB]
99. Phosphorylation at Thr123 by GRK2 [KEA, PhosphoSite, SIGNOR, Sparser; PMID 17055984, 32429593]
100. Dephosphorylation at Thr180 by PPP2CA [DEPOD; PMID 12297294, 12548554]; PPP2CB [DEPOD; PMID 12297294, 12548554]; PPM1D [DEPOD; PMID 11101524]
101. Phosphorylation at Thr180 by MAP2K6 [BEL-Large-Corpus, HPRD, KEA, NCI-PID, PhosphoSite, Reactome, SIGNOR, phosphoELM; PMID 17322306, 18669648, 18691976, 18767875, 19651622, 20068231, 10781613, 12758252, 15674326, 15735648, 15972258, 16083285, 17192257, 7750576, 8622669, 10734320, 11304531, 11309380, 11727828, 14970210, 15212693, 16157584, 16282370, 18291705, 18586681, 21402774, 7592586, 7693711, 7914033, 7997261, 9362518, 9528766, 9582275, 9790884]; MAP2K3 [HPRD, KEA, NCI-PID, PhosphoSite, Reactome, SIGNOR, dbPTM, phosphoELM; PMID 17322306, 18669648, 18691976, 18767875, 19651622, 20068231, 10781613, 12758252, 15674326, 15735648, 15972258, 16083285, 17192257, 7750576, 8622669, 10734320, 11304531, 11309380, 14970210, 16157584, 16407200, 18291705, 18586681, 7592586, 7693711, 7839144, 7914033, 7997261, 9528766, 9582275, 17081983, 19369195, 19690332, 7535770]; MAP2K4 [HPRD, NCI-PID, PhosphoSite, SIGNOR, phosphoELM; PMID 7535770, 7693711, 7839144, 7914033, 7997261]; RET [SIGNOR; PMID 17126298, 17548358, 7535770, 8622669]; MAP3K6 [HPRD, PhosphoSite, SIGNOR, phosphoELM; PMID 8622669]; PPM1D [KEA; PMID 12758252]; DUSP1 [KEA; PMID 12758252]; PBK [KEA; PMID 12758252]; MAP3K5 [HPRD, PhosphoSite, phosphoELM]
102. Dephosphorylation at Tyr182 by PTPN7 [SIGNOR; PMID 10206983]
103. Phosphorylation at Tyr182 by MAP2K6 [BEL-Large-Corpus, HPRD, KEA, NCI-PID, PhosphoSite, Reactome, SIGNOR, phosphoELM; PMID 16153436, 16497976, 17016520, 18088087, 18452278, 18669648, 18691976, 19651622, 19901323, 20068231, 10781613, 15592455, 15659558, 15674326, 15735649, 15972258, 16083285, 16342939, 17081983, 17192257, 7750576, 8622669, 10734320, 11304531, 11309380, 11727828, 14970210, 15212693, 16157584, 16282370, 18291705, 18586681, 21402774, 7592586, 7693711, 7914033, 7997261, 9362518, 9528766, 9582275, 9790884]; MAP2K3 [BEL-Large-Corpus, HPRD, KEA, NCI-PID, PhosphoSite, Reactome, SIGNOR, dbPTM, phosphoELM; PMID 10781613, 15592455, 15659558, 15674326, 15735649, 15972258, 16083285, 16153436, 17081983, 17192257, 18088087, 7750576, 8622669, 10734320, 11304531, 11309380, 14970210, 15212693, 16157584, 16407200, 18291705, 18586681, 7592586, 7693711, 7839144, 7914033, 7997261, 9528766, 9582275, 17389395, 18083107, 18669648, 18691976, 19369195, 19534553, 19690332, 7535770]; RET [HPRD, KEA, PhosphoSite, SIGNOR, phosphoELM; PMID 16153436, 16497976, 17016520, 18088087, 18452278, 18669648, 18691976, 19651622, 19901323, 20068231, 10781613, 15592455, 15659558, 15674326, 15735649, 15972258, 16083285, 17081983, 7750576, 8622669, 17126298, 17548358, 7535770]; MAP2K4 [HPRD, NCI-PID, PhosphoSite, phosphoELM; PMID 7693711, 7839144, 7914033, 7997261]; PTPN7 [SIGNOR; PMID 10206983]; MAP3K6 [HPRD, PhosphoSite, SIGNOR, phosphoELM; PMID 8622669]; PPM1D [KEA; PMID 15659558]; DUSP1 [KEA; PMID 15659558]; PBK [KEA; PMID 15659558]; MAP3K5 [HPRD, PhosphoSite, phosphoELM]
104. Phosphorylation at Tyr323 by ZAP70 [KEA, PhosphoSite, SIGNOR, Sparser, dbPTM, phosphoELM; PMID 15735648, 26390817, 32429593]; LCK [KEA, PhosphoSite, SIGNOR, phosphoELM; PMID 15735648]; FYN [KEA, PhosphoSite, SIGNOR, phosphoELM; PMID 15735648]
105. Binding partners, no direction known: AKT1 [BioGRID, HINT, Lit-BM-17; PMID 16982329, 11042204, 23397142]; CCDC14 [SPIKE; PMID 20936779]; CCDC97 [SPIKE; PMID 20936779]; INTS6L [SPIKE; PMID 20936779]; IRAK1 [HPRD, InnateDB; PMID 10346818, 15388348]; KMT2C [ELM, SPIKE; PMID 26538579, 20936779]; MIDEAS [HINT, IntAct, Lit-BM-17, SPIKE; PMID 33961781, 20936779, 26186194]; MOB3B [SPIKE; PMID 20936779]; NKTR [SPIKE; PMID 20936779]; NR4A1 [DIP, IntAct; PMID 25822914]; PPP4R3A [SPIKE; PMID 20936779]; ROBO1 [SPIKE; PMID 20936779]; SUPT20H [HINT, HPRD, IntAct, Lit-BM-17, SPIKE; PMID 16751104, 20936779, 21988832, 19893488, 17145710]; TCF20 [SPIKE; PMID 20936779]; TLE5 [SPIKE; PMID 20936779]; YY1AP1 [Lit-BM-17, SPIKE; PMID 20936779, 21988832]; ZNF142 [SPIKE; PMID 20936779]

Intercellular roles and location: extracellular, intracellular, receptor
SIGNOR pathways: Glucocorticoid receptor Signaling; P38 Signaling; TGF-beta Signaling; TNF-alpha Signaling; Toll like receptors
NetPath pathways: Advanced glycation end-products (AGE/RAGE); Alpha6 Beta4 Integrin; B cell receptor (BCR); Brain-derived neurotrophic factor (BDNF); Corticotropin-releasing hormone (CRH); Epidermal growth factor receptor (EGFR); Fibroblast growth factor-1 (FGF1); Follicle-stimulating hormone (FSH); Gastrin; Ghrelin; Inhibitor of differentiation (ID); Interleukin-1 (IL-1); Interleukin-2 (IL-2); Interleukin-3 (IL-3); Interleukin-4 (IL-4); Interleukin-5 (IL-5); Interleukin-6 (IL-6); Kit Receptor; Leptin; Oncostatin-M (OSM); Prolactin; Receptor activator of nuclear factor kappa-B ligand (RANKL); T Cell Receptor (TCR); TNF-related weak inducer of apoptosis (TWEAK); Thymic stromal lymphopoietin (TSLP); Thyroid-stimulating hormone (TSH); Transforming growth factor beta (TGF-beta) receptor; Tumor necrosis factor (TNF) alpha
SignaLink pathways: JAK/STAT; Receptor tyrosine kinase; T-cell receptor; TGF